Curated chemical-gene interactions, Comparative Toxicogenomics Database
Organism: Rattus norvegicus

Effects on cell and tissue processes:
- the compound results in increased apoptotic process, in Hepatocytes, Cells, Cultured (PMID 14609740)
- [Ketoconazole results in decreased xenobiotic metabolic process] which results in decreased chemical synthesis of the compound, in Hepatocytes, Cells, Cultured (PMID 12763371)

Compound: 5-hydroxydiclofenac (MeSH C117715)
